Taurine and hypotaurine metabolism in Homo sapiens
Subsystem of Swainston2016 - Reconstruction of human metabolic network (Recon 2.2) (BioModels MODEL1603150001), a genome-scale metabolic model of Homo sapiens. It holds 8 reactions and 6 genes.

- dioxygen + L-cysteine → 2 H+ + 3-sulfino-L-alanine(1-) in the cytoplasm. cysteine oxidase (EC 1.13.11.20), encoded by CDO1. PMID 14514920.
- 2 H+ + 3-sulfino-L-alanine(1-) → CO2 + hypotaurine in the cytoplasm. 3-Sulfino-L-alanine carboxy-lyase (EC 4.1.1.15), encoded by CSAD or GAD1 or GAD2.
- dioxygen + 2 hypotaurine → 2 taurine in the cytoplasm. Hypotaurine oxidase, no gene assigned. PMID 15189131. SAB mechanism follows uncertain information in PMID 15189131
- H2O + NAD(1-) + hypotaurine ⇌ H+ + NADH(2-) + taurine in the cytoplasm. hypotaurine:NAD+ oxidoreductase Taurine and hypotaurine metabolism EC:1.8.1.3, no gene assigned. PMID 13979247, 16680556, 7295801.
- sodium(1+) [cytoplasm] + taurine [cytoplasm] ⇌ taurine [peroxisome] + sodium(1+) [peroxisome]. taurine transport (sodium symport) (cytosol to peroxisome), encoded by SLC6A6. PMID 8010975.
- dioxygen + cysteaminium ⇌ H+ + hypotaurine in the cytoplasm. Cysteamine:oxygen oxidoreductase Taurine and hypotaurine metabolism EC:1.13.11.19, encoded by ADO. PMID 17153586, 17581819, 3657558.
- dioxygen + 2 H+ + 2 3-sulfino-L-alanine(1-) → 2 L-cysteate(1-) in the cytoplasm. cysteinesulfinic acid oxidase, no gene assigned. as described in Bender (Nutritional biochmeistry of the vitamins, 2nd edition) MM
- H+ + L-cysteate(1-) → CO2 + taurine in the cytoplasm. 3-Sulfoalanine carboxy-lyase (EC 4.1.1.15), encoded by CSAD or GAD1 or GAD2.